A KEGG ortholog group

Pathways
- ABC transporters (map02010)

Functional classification
- KEGG Orthology (KO) > Brite Hierarchies > Protein families: signaling and cellular processes > Transporters
- Transporters > ABC transporters, prokaryotic type > Metallic cation, iron-siderophore and vitamin B12 transporters > Vitamin B12 transporter

This ortholog is vitamin B12 transport system substrate-binding protein.
KEGG ortholog K06858
Symbol: btuF

Genes in model organisms
- Escherichia coli K-12 MG1655: btuF
- Pseudomonas aeruginosa PAO1: PA4045

Cross-references
- COG: COG0614
- TC: 3.A.1.13

References
- Cadieux N et al. Identification of the periplasmic cobalamin-binding protein BtuF of Escherichia coli. J Bacteriol 184:706-17 (2002) doi:10.1128/JB.184.3.706-717.2002
